Organism: Saccharomyces cerevisiae S288C
Assembly: Heterodimer

Components:
PHO85 (Cyclin-dependent protein kinase PHO85, UniProt P17157), 1 copy
PCL2 (PHO85 cyclin-2, UniProt P25693), 1 copy

EC: 2.7.11.22
Rhea reactions: RHEA:17989, RHEA:46608
Evidence: physical interaction evidence used in manual assertion (ECO:0000353); intact:EBI-1150834

Complex: PCL2-PHO85 kinase complex
Complex Portal accession: CPX-1694

Cyclin-dependent protein kinase essential for the control of the cell cycle at the G1/S (start) transition. Phosphorylates RVS167 which functions in actin cytoskeleton regulation and is required for the formation of endocytic vesicles at the plasma membrane. Positively controls degradation of sphingoid long chain base kinase LCB4 (Q12246) by phosphorylation, which is required for its ubiquitination and degradation. LCB4 catalyses the formation of sphingoid long-chain base 1-phosphates which have roles in roles in heat stress resistance, diauxic shift, and Ca2+ mobilization.

Gene Ontology: cyclin-dependent protein kinase holoenzyme complex (GO:0000307); cyclin-dependent protein serine/threonine kinase activity (GO:0004693); long-chain fatty acid metabolic process (GO:0001676); cell cycle G1/S phase transition (GO:0044843); regulation of cell division (GO:0051302); cellular bud neck (GO:0005935); establishment or maintenance of cytoskeleton polarity (GO:0030952)